Homologous-directed repair
A Link between Replicative Stress, Lamin Proteins, and Inflammation. Simon Willaume, et al. Genes (Basel). 2021 Apr;12(4):552. PMC8070205, F2

Homologous-directed repair. The initial resection is mediated by the MRN/CtIP complex then followed by an extensive resection by other helicases and nucleases such as EXO1, DNA2, WRN, or BLM, generating long 3′ ssDNA overhangs. These protruding ssDNA strands are preserved from degradation by the binding of RPA protein. At a later step, both BRCA2/PALB2 promote the replacement of RPA by RAD51, allowing the formation of RAD51 nucleofilament. This RAD51 nucleofilament mediates the homology search, strand invasion and D-Loop formation. Depending on how the intermediates are processed, three main mechanisms have been described as part of the HR pathway: Left panel: In GC, the D-loop extension promotes the annealing of the second end of the break, generating two Holiday junctions (HJ). Dissolution of this two HJ by helicases such as BLM-TOPIIIIa-RMI1-RMI2 will generate non-crossover products, while resolution through cleavage by DNA structure-specific nucleases such as MUS81, SLX4 or GEN1, can mediate both crossover and non-crossover products. Middle panel: In SDSA, the synthesis mediated from the invading 3′ end proceeds until it is sufficient to allow annealing to the 3′ end on the other side of the break, and synthesis of both strand goes on until their ligation with the other end of the break. The D-loop is transitory and no HJ is formed, generating non-crossover products. Right panel: In the BIR pathway, without a second end of the break available for the repair, the synthesis proceeds through the migration of the D-loop and covers long distance. The lagging strand uses as template, the newly synthetized strand emerging from the D-loop. This mechanism can allow the copy of the entire template, resulting in loss of heterozygosity. Blue and green DNA represent sister chromatids and the newly synthetized DNA is highlighted in red.

Possible Homo sapiens genes, matched automatically to the figure's text: BRCA1, WRN, BLM, EXO1, DNA2, BRCA2, PALB2, RAD51, MUS81, GEN1, SLX4, RMI2, RMI1, GC
